SCAF4: innate immunity interactions
Curated in InnateDB. Organism: Homo sapiens.

- EEB physically associates with SCAF4 (physical association). anti bait coimmunoprecipitation, epithelial cell, prostate gland, PMID 24457600